EC 4.3.1.14: 3-aminobutyryl-CoA ammonia-lyase

Other names: L-3-aminobutyryl-CoA deaminase
Class: Lyases (EC 4.-.-.-) > Carbon-nitrogen lyases (EC 4.3.-.-) > Ammonia-lyases (EC 4.3.1.-)
Reaction catalysed:
- (3S)-3-aminobutanoyl-CoA = (2E)-butenoyl-CoA + NH4(+)
Rhea reactions: (3S)-3-aminobutanoyl-CoA = (2E)-butenoyl-CoA + NH4(+) (RHEA:10056)
Comments:
- Hydroxylamine can replace ammonia as a substrate.
- Crotonoyl-pantetheine can replace crotonoyl-CoA but it is a poorer substrate.
Pathways recorded on its proteins:
- Amino-acid degradation; L-lysine degradation via acetate pathway (2)

Swiss-Prot proteins (2 in 2 organisms):
- Acetoanaerobium sticklandii (strain ATCC 12662 / DSM 519 / JCM 1433 / CCUG 9281 / NCIMB 10654 / HF) (Clostridium sticklandii): kal (E3PRK1)
- Fusobacterium nucleatum subsp. nucleatum (strain ATCC 25586 / DSM 15643 / BCRC 10681 / CIP 101130 / JCM 8532 / KCTC 2640 / LMG 13131 / VPI 4355): kal (Q8RHX1)
